# Perphenazine and amitriptyline hydrochloride
KEGG drug D10294
Also called: Perphenazine and amitriptyline hydrochloride (TN)

## Properties
Component: Perphenazine, Amitriptyline hydrochloride

## Efficacy
Antidepressant

## Diseases
Anxiety
Depressive

## Classification
Anatomical Therapeutic Chemical (ATC) classification > N NERVOUS SYSTEM > N06 PSYCHOANALEPTICS > N06C PSYCHOLEPTICS AND PSYCHOANALEPTICS IN COMBINATION > N06CA Antidepressants in combination with psycholeptics > N06CA01 Amitriptyline and psycholeptics
USP drug classification > Antidepressants > Antidepressants, Other > Perphenazine/ Amitriptyline Hydrochloride

## Comment
Treatment of depressive
ATC code: N06CA01
Product: D10294<US>

## Cross-references
PubChem: 163312325
